Relations of Homo sapiens SBK1 in Comparative Toxicogenomics Database, through Pathway Commons
Gene-to-gene relations here were derived automatically, often by joining two papers through a shared chemical. They need not mean that one gene acts on the other.

SBK1 has its expression controlled by NOG [PMID 27188386].
SBK1 is affected by 17beta-estradiol [PMID 20660070]; Lasiocarpine [PMID 32234424]; N(alpha)-methyl-L-tryptophan [PMID 31054353]; N-Nitrosopyrrolidine [PMID 32234424]; Resveratrol [PMID 23557933]; S-(1,2-dichlorovinyl)-L-cysteine [PMID 35811015]; aflatoxin B1 [PMID 32234424]; aldehyde [PMID 25014914]; benzo[a]pyrene [PMID 27901495, 32234424]; bisphenol A [PMID 31601247]; butanal [PMID 26079696]; calcitriol [PMID 26485663]; cisplatin [PMID 27392435]; dorsomorphin [PMID 27188386]; ethyl methanesulfonate [PMID 23649840]; formaldehyde [PMID 23649840]; hydroquinone [PMID 31256213]; lipopolysaccharide [PMID 22687549, 35811015]; methyl methanesulfonate [PMID 23649840]; methylmercury chloride [PMID 23179753, 26272509, 27188386]; pentanal [PMID 26079696]; progesterone [PMID 20660070]; propanal [PMID 26079696]; sunitinib [PMID 31533062]; valproic acid [PMID 28853863, 29154799, 29201983].
SBK1 is affected by vorinostat [PMID 27188386].